Pathway: UMP biosynthesis via salvage pathway
Organism: Borreliella burgdorferi (strain ZS7) (Borrelia burgdorferi)

Class: Pyrimidine metabolism

Sub-pathway: UMP from uridine
Step 1 of 1: Uridine kinase, gene udk (BbuZS7_0015), UniProt B7J0V4, EC 2.7.1.48
  uridine + ATP = UMP + ADP + H(+) [RHEA:16825]
  cytidine + ATP = CMP + ADP + H(+) [RHEA:24674]
  Location: Cytoplasm
  Evidence for the pathway: by sequence model
